Protein Synthesis: Isoleucine (SMP0111872, PW112930)

Organism: Homo sapiens
Category: Protein Pathway

Description
Protein synthesis is an essential life process that builds the important large amino acid macromolecules that function as enzymes, antibodies, and cellular structural components. Although synthesis begins with the transcription of DNA into RNA, this pathway depicts the reactions that occur during translation. Transcribed messenger RNA (mRNA), which contains the genetic code to direct protein synthesis, is transported out of the nucleus and becomes bound to ribosomes in the cytoplasm or endoplasmic reticulum. The amino acids required to assemble polypeptide chains are delivered to the ribosomes using transfer RNA (tRNA). Each tRNA molecule has both a binding site for a specific amino acid and a three-nucleotide sequence called the anticodon that forms three complementary base pairs with an mRNA codon. Charging or loading the appropriate amino acid onto its tRNA is carried out by an aminoacyl-tRNA synthetase (aaRS or ARS), also called tRNA-ligase. This enzyme catalyzes the esterification of an amino acid to one of all its compatible tRNAs to form an aminoacyl-tRNA. Each of the twenty amino acids has a corresponding aa-tRNA made by a specific aminoacyl-tRNA synthetase. Ribosomes match the anticodons of the charged tRNA molecules with successive codons of the mRNA. After a match is found, the ribosome transfers the amino acid from the matching tRNA onto the growing peptide chain via a reaction termed peptide condensation, and the tRNAs, no longer carrying amino acids, are released.

Proteins
60S ribosomal protein L10 (RPL10, P27635); 60S ribosomal protein L10a (RPL10A, P62906); 60S ribosomal protein L11 (RPL11, P62913); 60S ribosomal protein L12 (RPL12, P30050); 60S ribosomal protein L13 (RPL13, P26373); 60S ribosomal protein L13a (RPL13A, P40429); 60S ribosomal protein L14 (RPL14, P50914); 60S ribosomal protein L15 (RPL15, P61313); 60S ribosomal protein L17 (RPL17, P18621); 60S ribosomal protein L18 (RPL18, Q07020); 60S ribosomal protein L18a (RPL18A, Q02543); 60S ribosomal protein L19 (RPL19, P84098); 60S ribosomal protein L21 (RPL21, P46778); 60S ribosomal protein L23 (RPL23, P62829); 60S ribosomal protein L23a (RPL23A, P62750); 60S ribosomal protein L24 (RPL24, P83731); 60S ribosomal protein L26 (RPL26, P61254); 60S ribosomal protein L27 (RPL27, P61353); 60S ribosomal protein L27a (RPL27A, P46776); 60S ribosomal protein L28 (RPL28, P46779); 60S ribosomal protein L3 (RPL3, P39023); 60S ribosomal protein L30 (RPL30, P62888); 60S ribosomal protein L31 (RPL31, P62899); 60S ribosomal protein L32 (RPL32, P62910); Isoleucine--tRNA ligase, cytoplasmic (IARS1, P41252); 60S ribosomal protein L34 (RPL34, P49207); 60S ribosomal protein L35 (RPL35, P42766); 60S ribosomal protein L41 (RPL41, P62945); 60S ribosomal protein L5 (RPL5, P46777); 60S ribosomal protein L6 (RPL6, Q02878); 60S ribosomal protein L35a (RPL35A, P18077); 60S ribosomal protein L36 (RPL36, Q9Y3U8); 60S ribosomal protein L36a (RPL36A, P83881); 60S ribosomal protein L37 (RPL37, P61927); 60S ribosomal protein L37a (RPL37A, P61513); 60S ribosomal protein L38 (RPL38, P63173); 60S ribosomal protein L39 (RPL39, P62891); 60S ribosomal protein L4 (RPL4, P36578); Ubiquitin-60S ribosomal protein L40 (UBA52, P62987); 60S ribosomal protein L7 (RPL7, P18124); 60S ribosomal protein L7a (RPL7A, P62424); 60S ribosomal protein L8 (RPL8, P62917); 60S ribosomal protein L9 (RPL9, P32969); 60S acidic ribosomal protein P0 (RPLP0, P05388); 60S acidic ribosomal protein P1 (RPLP1, P05386); 60S acidic ribosomal protein P2 (RPLP2, P05387); 40S ribosomal protein S13 (RPS13, P62277); 40S ribosomal protein S12 (RPS12, P25398); 40S ribosomal protein S11 (RPS11, P62280); 40S ribosomal protein S10 (RPS10, P46783); 40S ribosomal protein S30 (FAU, P62861); 40S ribosomal protein S16 (RPS16, P62249); 40S ribosomal protein S15a (RPS15A, P62244); 40S ribosomal protein S15 (RPS15, P62841); 40S ribosomal protein S14 (RPS14, P62263); 40S ribosomal protein S23 (RPS23, P62266); 40S ribosomal protein S27 (RPS27, P42677); 40S ribosomal protein S21 (RPS21, P63220); 40S ribosomal protein S20 (RPS20, P60866); 40S ribosomal protein S2 (RPS2, P15880); 40S ribosomal protein S19 (RPS19, P39019); 40S ribosomal protein S18 (RPS18, P62269); 40S ribosomal protein S17 (RPS17, P08708); 40S ribosomal protein S26 (RPS26, P62854); 40S ribosomal protein S25 (RPS25, P62851); 40S ribosomal protein S24 (RPS24, P62847); 40S ribosomal protein S6 (RPS6, P62753); 40S ribosomal protein S5 (RPS5, P46782); Receptor of activated protein C kinase 1 (RACK1, P63244); 40S ribosomal protein S4, X isoform (RPS4X, P62701); 40S ribosomal protein S3a (RPS3A, P61247); 40S ribosomal protein S3 (RPS3, P23396); 40S ribosomal protein S29 (RPS29, P62273); 40S ribosomal protein S28 (RPS28, P62857); 60S ribosomal protein L29 (RPL29, P47914); 60S ribosomal protein L22 (RPL22, P35268); 40S ribosomal protein S8 (RPS8, P62241); 40S ribosomal protein S7 (RPS7, P62081); 40S ribosomal protein SA (RPSA, P08865); 40S ribosomal protein S9 (RPS9, P46781)

Metabolites
Adenosine monophosphate; Adenosine triphosphate; L-Isoleucine; Pyrophosphate

Steps
1. L-Isoleucine + Adenosine triphosphate + tRNA(Ile) => Adenosine monophosphate + L-Isoleucyl-tRNA(Ile) + Pyrophosphate; enzyme: Isoleucine--tRNA ligase, cytoplasmic (IARS1); EC 6.1.1.5; in Cytoplasm
2. Large 60S Ribosomal Subunit (Homo sapiens)_Small 40S Ribosomal Subunit (Homo sapiens)_mRNA (RPL28, RPL23, RPL37A, RPL10, RPLP2, RPL27, RPL30, RPL13, RPL36A, RPL17, RPLP0, RPL11, RPL29, RPL6, RPL23A, RPL12, RPL4, RPL41, RPL8, RPL19, RPL14, RPL35A, RPL10A, RPL13A, RPL38, RPL5, RPL7, RPL15, RPL3, RPLP1, RPL31, RPL34, RPL26, RPL18, RPL37, RPL9, RPL18A, RPL22, RPL36, RPL24, UBA52, RPL35, RPL32, RPL21, RPL7A, RPL27A, RPL39, RACK1, RPS6, RPS8, RPS20, RPS27, FAU, RPS11, RPS23, RPS29, RPS15A, RPS17, RPS26, RPS3, RPS14, RPS12, RPS19, RPSA, RPS24, RPS4X, RPS7, RPS16, RPS28, RPS15, RPS9, RPS10, RPS21, RPS13, RPS3A, RPS18, RPS5, RPS2, RPS25) + L-Isoleucyl-tRNA(Ile) => L-Isoleucyl-tRNA(Ile)_Large 60S Ribosomal Subunit (Homo sapiens)_Small 40S Ribosomal Subunit (Homo sapiens)_mRNA (RPL28, RPL23, RPL37A, RPL10, RPLP2, RPL27, RPL30, RPL13, RPL36A, RPL17, RPLP0, RPL11, RPL29, RPL6, RPL23A, RPL12, RPL4, RPL41, RPL8, RPL19, RPL14, RPL35A, RPL10A, RPL13A, RPL38, RPL5, RPL7, RPL15, RPL3, RPLP1, RPL31, RPL34, RPL26, RPL18, RPL37, RPL9, RPL18A, RPL22, RPL36, RPL24, UBA52, RPL35, RPL32, RPL21, RPL7A, RPL27A, RPL39, RACK1, RPS6, RPS8, RPS20, RPS27, FAU, RPS11, RPS23, RPS29, RPS15A, RPS17, RPS26, RPS3, RPS14, RPS12, RPS19, RPSA, RPS24, RPS4X, RPS7, RPS16, RPS28, RPS15, RPS9, RPS10, RPS21, RPS13, RPS3A, RPS18, RPS5, RPS2, RPS25); in Cytoplasm

Linked pathways
Isoleucine Biosynthesis via L-Isoleucine

References
PMID 8052601, PMID 12962325, PMID 8706699, PMID 15461802, PMID 14702039, PMID 10591208, PMID 8268230, PMID 11875025, PMID 7772601